# LAMTOR5
Organism: Homo sapiens

Complexes listed under this subunit:
- LAMTOR5 x4, LAMTOR4 x4 [PDB; PDB:5y38, PDB:5yk5, PDB:5vok]
- LAMTOR: LAMTOR5 x2, LAMTOR4 x2, LAMTOR1 x2, LAMTOR3 x2, LAMTOR2 x2 [ComplexPortal, PDB, SIGNOR; PMID 29107538, 25567906, 14755292, 29138253, 29285400; PDB:6ehp, PDB:5Y39, PDB:5YK3, PDB:5X6U, PDB:6B9X, PDB:5yk3, PDB:5Y3A, PDB:5y3a]